OR5W2 (olfactory receptor, family 5, subfamily W, member 2)
Signalling relations curated in SPIKE. Organism: Homo sapiens.

- Member of: Olfactory receptors-F5 (family)